One subsystem of OptFlux repository model iCM925, a genome-scale metabolic model of an organism that the file does not name: 1 reaction and 1 gene.

1. ATBCR
   nad + xol7ah3 => h + nadh + xol7ah2al  (cytoplasm)
   Genes: Cbei_0305

Subsystem: Primary bile acid biosynthesis